Pathway: LPS O-antigen biosynthesis
Organism: Klebsiella pneumoniae

Class: Bacterial outer membrane biogenesis

Member: UDP-galactopyranose mutase, gene rfbD, UniProt Q48485, EC 5.4.99.9
  UDP-alpha-D-galactose = UDP-alpha-D-galactofuranose [RHEA:24132] PMID:9020123
  Cofactors: FAD
Member: Probable UDP-galactopyranose mutase, gene rfbD, UniProt Q48481, EC 5.4.99.9
  UDP-alpha-D-galactose = UDP-alpha-D-galactofuranose [RHEA:24132]
  Cofactors: FAD
